hydroxycinnamoyl-CoA:anthocyanidin 3,5-diglucoside 5-O-glucoside-6'''-O-hydroxycinnamoyltransferase
KEGG reaction R07944

Equation:
Delphinidin 3,5-diglucoside + Caffeoyl-CoA <=> Delphinidin 3-glucoside 5-caffoyl-glucoside + CoA

Compounds:
* CoA (C00010, C21H36N7O16P3S)
* Caffeoyl-CoA (C00323, C30H42N7O19P3S)
* Delphinidin 3,5-diglucoside (C16312, C27H31O17)
* Delphinidin 3-glucoside 5-caffoyl-glucoside (C16313, C36H37O20)

Substrate-product pairs:
* CoA / Caffeoyl-CoA (RC00004)
* Delphinidin 3,5-diglucoside / Delphinidin 3-glucoside 5-caffoyl-glucoside (RC00041)

Pathways:
* Anthocyanin biosynthesis (map00942)
* Biosynthesis of secondary metabolites (map01110)

Enzymes:
* anthocyanin 5-(6'''-hydroxycinnamoyltransferase) (EC 2.3.1.153)

Orthologs:
* anthocyanin 5-aromatic acyltransferase (K12936)
